Fbrs (MGI:MGI:104648)
Organism: Mus musculus
Type: Gene Ontology causal activity model

Annotated activities:
- Fbrs has growth factor activity [PMID 7892239]
- Fbrs acts causally upstream of or within positive regulation of fibroblast proliferation [PMID 7892239]
Other statements:
- Fbrs (located in extracellular region) [PMID 7892239]